St3gal1: innate immunity interactions
Curated in InnateDB. Organism: Mus musculus.

St3gal1 interacts with Tal1 (physical association; St3gal1 dna). chromatin immunoprecipitation assay, hematopoietic progenitor cell, hematopoietic cell line, PMID 19346495